TRPC5: pathway-derived functional interactions
Reactome functional interaction network. Organism: Homo sapiens.

- TRPC5 inhibits (-) and is acted on by [activation, inhibition] KCNQ3, KCNQ5.
- TRPC5 is acted on by [catalysis] PSEN1, PSEN2.
- TRPC5 is functionally linked, without direction, to [same complex] TRPC1, TRPC3, TRPC6, TRPC7.
- TRPC5 is functionally linked, without direction, to [same reaction] PRKG1, PRKG2.